Subunit: NUP50
Organism: Homo sapiens

Complexes listed under this subunit:
KPNA1 x2, NUP50 x2 [PDB; PDB:3tj3]